OPRPN (proline rich, lacrimal 1)
Signalling relations curated in SPIKE. Organism: Homo sapiens.

Interacts with: GNL1 (Y2H) [PMID 18255255]; CREB3L2 (Y2H) [PMID 18255255]; ZNF212 (Y2H) [PMID 18255255]